Pathway: chorismate biosynthesis
Organism: Methanococcus maripaludis (strain C6 / ATCC BAA-1332)

Class: Metabolic intermediate biosynthesis

Member: 3-phosphoshikimate 1-carboxyvinyltransferase, gene aroA (MmarC6_1467), UniProt A9AAA7, EC 2.5.1.19
  3-phosphoshikimate + phosphoenolpyruvate => 5-O-(1-carboxyvinyl)-3-phosphoshikimate + phosphate [RHEA:21256]
  Location: Cytoplasm
  Function: Catalyzes the transfer of the enolpyruvyl moiety of phosphoenolpyruvate (PEP) to the 5-hydroxyl of shikimate-3-phosphate (S3P) to produce enolpyruvyl shikimate-3-phosphate and inorganic phosphate.
  Evidence for the pathway: by sequence model

Sub-pathway: chorismate from D-erythrose 4-phosphate and phosphoenolpyruvate
Step 3 of 7: 3-dehydroquinate dehydratase, gene aroD (MmarC6_1279), UniProt A9A9R9, EC 4.2.1.10
  3-dehydroquinate = 3-dehydroshikimate + H2O [RHEA:21096]
  Evidence for the pathway: by sequence model
Step 4 of 7: Shikimate dehydrogenase (NADP(+)), gene aroE (MmarC6_1719), UniProt A9AB08, EC 1.1.1.25
  shikimate + NADP(+) = 3-dehydroshikimate + NADPH + H(+) [RHEA:17737]
  Evidence for the pathway: by sequence model
Step 5 of 7: Shikimate kinase, gene aroK (MmarC6_0631), UniProt A9A6N4, EC 2.7.1.71
  shikimate + ATP = 3-phosphoshikimate + ADP + H(+) [RHEA:13121]
  Location: Cytoplasm
  Evidence for the pathway: by sequence model
